Reaction: 5S-rRNA precursor (MNXM14954) + H2O (WATER) = a 5S rRNA (MNXM38426) + Single-stranded DNA (MNXM741574)
Not balanced or not checked.
Compounds:
- 5S-rRNA precursor (MNXM14954; chebi:2136), C15H25O16P2*3, charge 0, SMILES [*][C@@H]1O[C@H](COP(=O)(O)O[C@H]2[C@@H](O)[C@H]([*])O[C@@H]2COP(=O)(O)O[C@H]2[C@@H](O)[C@H]([*])O[C@@H]2CO)[C@@H](O)[C@H]1O
- H2O (WATER; mnx:WATER), H2O, charge 0, SMILES [H]O[H]
- a 5S rRNA (MNXM38426; metacycM:5S-rRNAs)
- Single-stranded DNA (MNXM741574; sabiorkM:5026), C15H27O19P4*3, charge 0, SMILES [*]C1CC(OP(=O)(O)O)C(COP(=O)(O)OC2CC([*])OC2COP(=O)(O)OC2CC([*])OC2COP(=O)(O)O)O1

The same reaction in each source database:
- SABIO-RK: H2O + 5S-rRNA precursor = 5'-Phosphooligonucleotide + 5S-rRNA

Names: ribonuclease M5
EC numbers: 3.1.26.8 (ribonuclease M5)
Source identifiers: SABIO-RK 13876
MetaNetX MNXR132419
